# CDP-alpha-D-paratose:NADP+ 4-oxidoreductase
KEGG reaction R04265

[Equation]
CDP-3,6-dideoxy-D-glucose + NADP+ <=> CDP-4-dehydro-3,6-dideoxy-D-glucose + NADPH + H+

[Compounds]
NADPH (C00005, C21H30N7O17P3)
NADP+ (C00006, C21H29N7O17P3)
H+ (C00080, H)
CDP-3,6-dideoxy-D-glucose (C03598, C15H25N3O14P2)
CDP-4-dehydro-3,6-dideoxy-D-glucose (C04297, C15H23N3O14P2)

[Substrate-product pairs]
NADPH / NADP+ (RC00001)
CDP-3,6-dideoxy-D-glucose / CDP-4-dehydro-3,6-dideoxy-D-glucose (RC00154)

[Pathways]
Biosynthesis of various nucleotide sugars (map00541)
Metabolic pathways (map01100)
Biosynthesis of nucleotide sugars (map01250)

[Modules]
CDP-Tyv biosynthesis, Glc-1P => CDP-Par => CDP-Tyv (M01029)

[Enzymes]
CDP-paratose synthase (EC 1.1.1.342)

[Orthologs]
CDP-paratose synthetase (rfbS, K12453)

[Cross-references]
RHEA: 34570
